Organism: Homo sapiens
Assembly: Heterotetramer

Components:
1. RBX1 (E3 ubiquitin-protein ligase RBX1, UniProt P62877), 1 copy
2. SKP1 (S-phase kinase-associated protein 1, UniProt P63208), 1 copy
3. CUL1 (Cullin-1, UniProt Q13616), 1 copy
4. FBXW10 (F-box/WD repeat-containing protein 10, UniProt Q5XX13), 1 copy

EC: 2.3.2.27
PDB structures: 1LDJ
Evidence: biological system reconstruction evidence based on inference from background scientific knowledge used in manual assertion (ECO:0005547)
References: PMID 15520277, PMID 20498703

Complex: SCF E3 ubiquitin ligase complex, FBXW10 variant
Complex Portal accession: CPX-7786
Also called: SCF E3 ubiquitin ligase complex, FBXW10 variant; SCF-FBXW10 complex; CRL1-FBXW10 complex

E3 ubiquitin ligase which catalyzes the transfer of ubiquitin from an E2 enzyme to a substrate bound to a substrate receptor by promoting the formation of an isopeptide bond between the Ub carboxy-terminus and specific lysine side chains on the substrate. The cellular levels and function of FBXW10 depend on the protein O-GlcNAcylation and overexpression of this protein results in the degradation of CBX5 (P45973) and CBX1 (P83916).

Properties: The cullin protein (CUL1) acts as an assembly factor that provides a scaffold for assembly of a RING box-domain protein (RBX1), the adaptor protein (SKP1) and a substrate receptor. CUL1 consists of an N-terminal helical region that adopts a long stalk-like structure and binds the SKP1-F box protein, and a C-terminal globular domain that binds RBX1. CUL1 binds the SKP1-F box protein complex through the N-terminal portion of its first cullin repeat interacting with both SKP1 and the F-box motif

Gene Ontology: SCF ubiquitin ligase complex (GO:0019005); SCF-dependent proteasomal ubiquitin-dependent protein catabolic process (GO:0031146); ubiquitin binding (GO:0043130); ubiquitin protein ligase activity (GO:0061630)